Protein lipoylation via endogenous pathway in Proteus mirabilis (strain HI4320)

Class: Protein modification

Sub-pathway: protein N(6)-(lipoyl)lysine from octanoyl-[acyl-carrier-protein]
Step 2 of 2: Lipoyl synthase, gene lipA (PMI0420), UniProt B4EV01, EC 2.8.1.8
  [[Fe-S] cluster scaffold protein carrying a second [4Fe-4S](2+) cluster] + N(6)-octanoyl-L-lysyl-[protein] + 2 oxidized [2Fe-2S]-[ferredoxin] + 2 S-adenosyl-L-methionine + 4 H(+) = [[Fe-S] cluster scaffold protein] + N(6)-[(R)-dihydrolipoyl]-L-lysyl-[protein] + 4 Fe(3+) + 2 hydrogen sulfide + 2 5'-deoxyadenosine + 2 L-methionine + 2 reduced [2Fe-2S]-[ferredoxin] [RHEA:16585]
  Cofactors: [4Fe-4S] cluster
  Location: Cytoplasm
  Evidence for the pathway: by sequence model
